UTP + formate + H(+) = dUTP + CO2 + H2O
Rhea reaction RHEA:51628

Participants:
- UTP [UTP(4−)]: CHEBI:46398; formula C9H11N2O15P3, charge -4; SMILES O=c1ccn([C@@H]2O[C@H](COP(=O)([O-])OP(=O)([O-])OP(=O)([O-])[O-])[C@@H](O)[C@H]2O)c(=O)[nH]1
- formate: CHEBI:15740; formula CHO2, charge -1; SMILES O=C[O-]
- H(+) [hydron]: CHEBI:15378; formula H, charge 1; SMILES [H+]
- dUTP [dUTP(4−)]: CHEBI:61555; formula C9H11N2O14P3, charge -4; SMILES O=c1ccn([C@H]2C[C@H](O)[C@@H](COP(=O)([O-])OP(=O)([O-])OP(=O)([O-])[O-])O2)c(=O)[nH]1
- CO2 [carbon dioxide]: CHEBI:16526; formula CO2, charge 0; SMILES O=C=O
- H2O [water]: CHEBI:15377; formula H2O, charge 0; SMILES O
Reaction SMILES (left to right): O=C1C=CN([C@@H]2O[C@H](COP(=O)([O-])OP(=O)([O-])OP(=O)([O-])[O-])[C@@H](O)[C@H]2O)C(=O)N1.[H]C(=O)[O-].[H+]>>O=C1C=CN([C@H]2C[C@H](O)[C@@H](COP(=O)([O-])OP(=O)([O-])OP(=O)([O-])[O-])O2)C(=O)N1.O=C=O.[H]O[H]
Status: approved, chemically balanced.
Cross-references: EcoCyc RXN0-724; MetaCyc RXN0-724; KEGG R11635
Specific form of: a ribonucleoside 5'-triphosphate + formate + H(+) = a 2'-deoxyribonucleoside 5'-triphosphate + CO2 + H2O (RHEA:51476)

Enzymes curated in Swiss-Prot (1 proteins, 1 organisms):
- Escherichia coli (strain K12): nrdD, Anaerobic ribonucleoside-triphosphate reductase (P28903; experimental; PMID:7929317)

Literature: PMID:9305874, PMID:8381402, PMID:1460049, PMID:24827372, PMID:7568012
